# glmM

Organism: Helicobacter pylori
Source: iPTMnet
Note: the organism is that of the substrates

Substrates (phosphorylation sites) (1):
- glmM (phosphoglucosamine mutase): S99 (UniProt); PMID 10671448
